Organism: Clostridium botulinum (strain Langeland / NCTC 10281 / Type F)

Sub-pathway: acetyl-CoA from acetate
Step 1 of 2: Acetate kinase, gene ackA (CLI_2516), UniProt A7GG48, EC 2.7.2.1
  acetate + ATP = acetyl phosphate + ADP [RHEA:11352]
  Cofactors: Mg(2+), Mn(2+)
  Location: Cytoplasm
  Function: Catalyzes the formation of acetyl phosphate from acetate and ATP. Can also catalyze the reverse reaction.
  Evidence for the pathway: by sequence model

Pathway: acetyl-CoA biosynthesis (metabolic intermediate biosynthesis) in Clostridium botulinum (strain Langeland / NCTC 10281 / Type F).
